A compound

## Properties
  Formula: C11H18N2O10PR

## Reactions
  LysW-gamma-L-alpha-aminoadipate + ATP <=> this compound + ADP (R09776, EC 2.7.2.17)
  this compound + NADPH + H+ <=> LysW-gamma-L-alpha-aminoadipate 6-semialdehyde + NADP+ + Orthophosphate (R09777, EC 1.2.1.103)

## Pathways
  Lysine biosynthesis (map00300)
  Metabolic pathways (map01100)
  2-Oxocarboxylic acid metabolism (map01210)
  Biosynthesis of amino acids (map01230)

## Modules
  Lysine biosynthesis, mediated by LysW, 2-aminoadipate => lysine (M00031)

The compound described above: LysW-gamma-L-alpha-aminoadipyl 6-phosphate
KEGG compound C19887

## Cross-references
  PubChem: 135626353
